Stat5b: innate immunity interactions
Curated in InnateDB. Organism: Mus musculus.

- Stat5b physically associates with Il13 promoter (physical association; Il13 DNA). chromatin immunoprecipitation assay, T-helper 2 cell, spleen, PMID 18820682
- Stat5b physically associates with Il4 gene (physical association; Il4 DNA). chromatin immunoprecipitation assay, T-helper 2 cell, spleen, PMID 18820682
- Stat5b physically associates with Il4ra promoter (physical association; Il4ra DNA). chromatin immunoprecipitation assay, T cell, spleen, PMID 18820682
- Stat5b physically associates with Il9 promoter (physical association; Il9 DNA). chromatin immunoprecipitation array, T-helper 9 cell, spleen, PMID 24550509
- Stat5b physically associates with Rad50 gene (physical association; Rad50 DNA). chromatin immunoprecipitation assay, T-helper 2 cell, spleen, PMID 18820682
- Stat5b physically associates with Socs3 promoter (physical association; Socs3 DNA). chromatin immunoprecipitation assay, T cell, spleen, PMID 18820682